2-methylhistamine
Rattus norvegicus, Comparative Toxicogenomics Database, MeSH C026259

Effects on cell and tissue processes:
- 2-methylhistamine results in decreased histamine secretion mediated by immunoglobulin, in Stomach (PMID 2470453)
